Atg5 (MGI:MGI:1277186)
GO-CAM causal activity model. Organism: Mus musculus.

Annotated activities:
- Atg5 acts causally upstream of or within autophagosome assembly [mutant phenotype: PMID 23704209]
- Atg5 acts causally upstream of or within negative stranded viral RNA replication [mutant phenotype: PMID 24550300]
- Atg5 acts causally upstream of or within response to fungus [mutant phenotype: PMID 22710871]
- Atg5 acts causally upstream of or within regulation of reactive oxygen species metabolic process [mutant phenotype: PMID 24185898]
- Atg5 acts causally upstream of or within vasodilation [mutant phenotype: PMID 17450150]
- Atg5 acts causally upstream of or within regulation of release of sequestered calcium ion into cytosol [mutant phenotype: PMID 24185898]
- Atg5 acts causally upstream of or within regulation of cytokine production involved in immune response [mutant phenotype: PMID 22710871]
- Atg5 acts causally upstream of or within protein lipidation involved in autophagosome assembly [mutant phenotype: PMID 23918802]
- Atg5 acts causally upstream of, positive effect (+) chromatin organization [mutant phenotype: PMID 23863932]
- Atg5 acts causally upstream of or within ventricular cardiac muscle cell development (occurs in heart left ventricle; results in development of cardiac muscle cell) [mutant phenotype: PMID 17450150]
- Atg5 acts causally upstream of or within otolith development [mutant phenotype: PMID 20577052]
- Atg5 acts causally upstream of or within cellular response to starvation [mutant phenotype: PMID 22496425]
- Atg5 acts causally upstream of or within antigen processing and presentation of endogenous antigen (occurs in medullary thymic epithelial cell) [genetic interaction: PMID 23382543]
- Atg5 acts causally upstream of or within macroautophagy (input Gja1) [mutant phenotype: PMID 22496425]
- Atg5 acts causally upstream of or within positive regulation of mucus secretion [mutant phenotype: PMID 24185898]
- Atg5 acts causally upstream of or within negative thymic T cell selection (occurs in medullary thymic epithelial cell) [genetic interaction: PMID 23382543]
- Atg5 acts causally upstream of or within blood vessel remodeling [mutant phenotype: PMID 17450150]
- Atg5 acts causally upstream of or within macroautophagy [mutant phenotype: PMID 24035364]
- Atg5 acts causally upstream of or within response to xenobiotic stimulus [mutant phenotype: PMID 17450150]
- Atg5 acts causally upstream of or within macroautophagy (input Gjb2) [mutant phenotype: PMID 22496425]
- Atg5 acts causally upstream of or within heart contraction [mutant phenotype: PMID 17450150]
- Atg5 acts causally upstream of or within negative regulation of phagocytosis [mutant phenotype: PMID 24035364]
- Atg5 acts causally upstream of or within negative regulation of apoptotic process [mutant phenotype: PMID 17450150]
- Atg5 acts causally upstream of or within negative regulation of protein ubiquitination [mutant phenotype: PMID 17450150]
- Atg5 acts causally upstream of or within negative regulation of autophagic cell death [sequence orthology: GO_REF:0000008]
- Atg5 acts causally upstream of or within macroautophagy (input Gjb1) [mutant phenotype: PMID 22496425]
- Atg5 has protein binding; input Atg10 [physical interaction: PMID 12482611]
Other statements:
- Atg5 (located in GO:7770114) [direct assay: PMID 23455425]
- Atg5 (located in autophagosome (part of germ line stem cell)) [direct assay: PMID 11266458]
- Atg5 (located in autophagosome) [sequence orthology: PMID 15292400]
- Atg5 (located in cytoplasm (part of germ line stem cell)) [direct assay: PMID 11266458]
- Atg5 (located in membrane) [sequence orthology: PMID 23093945]
- Atg5 (located in mitochondria-associated endoplasmic reticulum membrane contact site) [direct assay: PMID 23455425]